Organism: Homo sapiens
Source: DisGeNet, disease

Members (9):
- ACHE, ADORA2A, ADRB2, ATP7A, CHRM4, CYP2D6, HTR1A, SCN8A, TRH

Category: Persistent Tremor